iJN678: Extracellular exchange
Organism: Synechocystis sp. PCC 6803
49 reactions.

Boundary reactions, extracellular space, leaves the system: Acetate; Cyanate; Pyruvate; Fumarate; Succinate; Citrate; Hydrogen; Carbon monoxide; D-Fructose; L-Glutamate; Bicarbonate; CO2; L-Alanine; L-Arginine; Glycine; L-Glutamine; L-Histidine; L-Leucine; L-Lysine; L-Proline; L-Serine; Urea; Ammonium; 2-Oxoglutarate; L-Malate; Putrescine; Spermidine; 2-(beta-D-Glucosyl)-sn-glycerol; Sucrose.
Boundary reactions, extracellular space, closed by default: Light.
Boundary reactions, extracellular space, both ways: Calcium; Co2+; Nickel; H+; H2O; O2; D-Glucose; Nitrate; Potassium; Sulfate; Phosphate; Molybdate; Iron (Fe3+); Fe2+; Sodium; Manganese; Magnesium; Copper; Zinc.